A biochemical reaction

## Equation
S-Adenosyl-L-methionine + Nicotinate <=> S-Adenosyl-L-homocysteine + N-Methylnicotinate

## Compounds
* S-Adenosyl-L-methionine (C00019, C15H22N6O5S)
* S-Adenosyl-L-homocysteine (C00021, C14H20N6O5S)
* Nicotinate (C00253, C6H5NO2)
* N-Methylnicotinate (C01004, C7H7NO2)

## Substrate-product pairs
* S-Adenosyl-L-methionine / S-Adenosyl-L-homocysteine (RC00003)
* Nicotinate / N-Methylnicotinate (RC00484)

## Pathways
* Tropane, piperidine and pyridine alkaloid biosynthesis (map00960)

Name of this reaction: S-adenosyl-L-methionine:nicotinate N-methyltransferase
KEGG reaction R01721

## Enzymes
* nicotinate N-methyltransferase (EC 2.1.1.7)

## Orthologs
* nicotinate N-methyltransferase (NANMT, K28670): Arabidopsis AT3G53140

## Cross-references
* RHEA: 20244
